Pathway figure: Selected mechanisms potentially involved in TGFB–mediated epithelial–mesenchymal transition (EMT)
Paper: Effects of Chrysotile Exposure in Human Bronchial Epithelial Cells: Insights into the Pathogenic Mechanisms of Asbestos-Related Diseases. Giulia Rossana Gulino, et al. Environ Health Perspect. 2016 Jun;124(6):776-784. PMC4892914, Figure 6
Candidate Homo sapiens genes, from OCR of the figure and alias matching: GSK3B, SMAD9, SMAD7, SNAI1, AKT1, AKT2, CDH1, TGFB3, SMAD2, AKT3, TGFB2, SMAD1, SMAD5, SMAD6, SMAD4, TGFB1, SMAD3

Caption: Selected mechanisms potentially involved in TGF-β–mediated epithelial–mesenchymal transition (EMT). (A) Under normal conditions, GSK-3β-mediated phosphorylation of nuclear SNAIL-1 allows its nuclear export and subsequent cytosolic degradation (). (B) In our study on BEAS-2B cells, chrysotile exposure induced early production of ROS (1), which we hypothesize subsequently activates the latent form of TGF-β (2). Upon release, TGF-β is stabilized and directly presented to its receptors, which then associate and activate a variety of signaling pathways. Both Smad-mediated (3) and non–Smad-mediated (6) pathways are involved (; ). Increased levels of TGF-β result in the activation of the Smad-mediated pathway, suppression of epithelial genes (e.g., E-cadherin), and induction of EMT mesenchymal markers (4) through activation/induction of and coassociation with a variety of transcription factors (including SNAIL-1) (5). We hypothesize that the non–Smad-mediated pathway leads to Akt activation (6) and GSK-3β inactivation (7), and induction of SNAIL-1 nuclear stabilization and genes targeting promotion (8), thus contributing to EMT. In addition, we hypothesize that MMPs secreted by cells (9) may promote the late activation of TGF-β (10), resulting in potentially continuous autocrine cell stimulation that may further reinforce signaling for EMT promotion (11).
